TTC1 (Homo sapiens): relations recorded in Comparative Toxicogenomics Database
Pathway Commons computed the links between genes from records about chemicals. Many just mean that two genes share a chemical or a treatment in the cited papers.

TTC1 has its expression controlled by FGF2 [PMID 37664457].
TTC1 has its state changed by ABCC1 [PMID 12018890, 23052202, 26598702]; AQP7 [PMID 11972053, 32406909]; AQP9 [PMID 11972053, 15336539, 16968895, 19100828, 19341753, 23563754 and 3 more]; AS3MT [PMID 28537708, 32406909]; CSF3 [PMID 22940758, 26598702]; CTSL [PMID 23968587, 32406909]; GSTO1 [PMID 16930657, 32406909]; OGA; PNP [PMID 12928150, 19248796, 32406909]; SLC2A1 [PMID 17064664, 26598702]; SLCO1B1 [PMID 16479312, 32406909].
TTC1 is affected by 1-chloro-2,4-dinitrobenzene; 2-methylcholine [PMID 21179406]; 4,4'-sulfonyldiphenol [PMID 31601247, 34186270]; Arsenic Trioxide [PMID 26598702]; FR900359 [PMID 37730182]; N(alpha)-methyl-L-tryptophan [PMID 31054353]; aflatoxin B1 [PMID 27153756]; arsenite(3-) [PMID 32406909]; benzo[a]pyrene [PMID 27901495]; bisphenol A [PMID 25047013, 37567409]; bisphenol F [PMID 34186270]; butanal [PMID 26079696]; caffeine [PMID 35688186]; copper(II) oxide [PMID 22077320]; copper(II) sulfate [PMID 19549813]; coumarin [PMID 35688186]; cyclosporin A [PMID 20106945]; dicrotophos [PMID 28302478]; enzyme inhibitor [PMID 23301498]; ivermectin [PMID 32959892].
TTC1 is in a complex with G3BP1.